Machiline (cpd03790) in ModelSEED biochemistry

formula C17H20NO3, charge 1, mass 285.0; SMILES COc1cc2c(cc1O)[C@@H](Cc1ccc(O)cc1)[NH2+]CC2; InChIKey LVVKXRQZSRUVPY-OAHLLOKOSA-O

Synonyms: (1R)-1-(4-hydroxybenzyl)-6-methoxy-1,2,3,4-tetrahydroisoquinolin-7-ol; (R)-coclaurine; (R)-1,2,3,4-Tetrahydro-1-[(4-hydroxyphenyl)methyl]-6-methoxy-7- isoquinolinol; (R)-1,2,3,4-Tetrahydro-1-[(4-hydroxyphenyl)methyl]-6-methoxy-7-isoquinolinol; (R)-Coclaurine; 6-Methoxy-7-hydroxy-(1R)-[(4-hydroxyphenyl)methyl]-1,2,3,4- tetrahydroisoquinoline; 6-Methoxy-7-hydroxy-(1R)-[(4-hydroxyphenyl)methyl]-1,2,3,4-tetrahydroisoquinoline

KEGG C06349; MetaCyc R-COCLAURINE

Formed in:
- S-Adenosyl-L-methionine + (R)-Norcoclaurine <=> S-Adenosyl-homocysteine + H+ + Machiline (rxn15524, EC 2.1.1.128)
Consumed in:
- NADP + Machiline <=> NADPH + H+ + (4'R)-11'-hydroxy-10'-methoxy-5'-azaspiro[cyclohexane-1,2'-tricyclo[6.3.1.04,12]dodecane]-'(12'),2,5,8',10'-pentaen-4-one (rxn59411)